# SAXO1
Organism: Homo sapiens
Identifier: Q8IYX7
Protein name: Stabilizer of axonemal microtubules 1

Regulation collected from pathway and interaction resources:
1. AR (Androgen receptor) regulates transcription of SAXO1 [HTRIdb; PMID 20610535]
2. Binding partners, no direction known: ACTN2 [HINT, InnateDB, IntAct; PMID 25910212, 25416956, 31515488]; FHL3 [HuRI, IntAct; PMID 25416956, 31515488, 32296183]; LMO2 [HuRI, IntAct; PMID 25416956, 31515488]; STK16 [HuRI, IntAct; PMID 25416956, 32296183]; ZMYND19 [HuRI, IntAct; PMID 25416956, 32296183]

Intercellular roles and location: intracellular